Type: protein
Organism: Homo sapiens

Targets:
- [this protein] down-regulates the activity of MYF5 by binding. PMID 8797820
- [this protein] down-regulates the activity of MYOD1 by binding. PMID 8797820
- [this protein] down-regulates the activity of MYOG by binding. PMID 8797820

Regulator: MDFI
Identifier: Q99750
Protein name: MyoD family inhibitor